Pathway figure: Meta‐analysis and field synopsis of genetic variants associated with the risk and severity of acute pancreatitis
Paper: Meta‐analysis and field synopsis of genetic variants associated with the risk and severity of acute pancreatitis. F. F. van den Berg, et al. BJS Open. 2020 Feb;4(1):3-15. PMC6996643, F2
Possible Homo sapiens genes, matched automatically to the figure's text: CD14, TLR4, LBP, TIRAP, MYD88, NFKBIA, TNFAIP3, IL10, DEFB1, IRF3

Caption: TLR4/CD14 pathway and genetic variants significantly associated with disease progression (severity or complications), identified by unreplicated primary studies or meta‐analysis CD, cluster of differentiation; LPS, lipopolysaccharide; TLR, Toll‐like receptor; LBP, lipopolysaccharide binding protein; MD2, lymphocyte antigen 96; TIRAP, Toll–interleukin 1 receptor (TIR) domain‐containing adaptor protein; MyD, myeloid differentiation primary response 88; NF, nuclear factor; TRAM, translocating chain‐associated membrane protein; TRIF, TIR‐domain‐containing adapter‐inducing interferon β; IRF, interferon regulatory transcription factor; IFN, interferon.
